Organism: Homo sapiens
Source: CORUM
Cell line: in vitro
Purification: molecular sieving; ion exchange chromatography
Reference: PMID 9116495

Subunits (1):
- ACLY (ATP citrate lyase): ATP-citrate synthase; 4 copies

Complex: ACLY homotetramer
ATP-citrate synthase (ACLY) is the primary enzyme responsible for the synthesis of cytosolic acetyl-CoA, which in turn is required for de novo lipogenesis and cholesterogenesis, and its inhibition directly reduces cholesterol synthesis in the liver.
Functions: cytoplasm; acetyl-CoA biosynthetic process; citrate metabolic process; oxaloacetate metabolic process; cholesterol biosynthetic process
Disease: Inhibition of ACLY leads to LDL receptor upregulation, decreased LDL-C and attenuation of atherosclerosis (PMID: 27892461).
Drugs: Using kinetic analyses, it was shown that bempedoic acid inhibits the activity of the ACLY homotetramer (PMID: 27892461).
